Regulon: PyrR regulon
Species: Streptococcus gordonii str. Challis substr. CH1
Database: RegPrecise 3
Biological process: Pyrimidine metabolism
Effector: PyrR
Regulator family: RF00515
Regulog: PyrR - Streptococcaceae
Regulator type: RNA regulatory element
Size: 11 genes in 6 operons
Method: comparative genomics reconstruction; positions are relative to the first gene's start codon

Regulated operons:
Operon pyrF-pyrE
  Element: TATAACCTTTAAAGA... at -198 (score 56)
  pyrF (SGO_1254): Orotidine 5'-phosphate decarboxylase (EC 4.1.1.23)
  pyrE (SGO_1253): Orotate phosphoribosyltransferase (EC 2.4.2.10)
Operon pyrK-pyrD
  Element: TTAAACCTTTAATCA... at -126 (score 51.4)
  pyrK (SGO_1256): Dihydroorotate dehydrogenase electron transfer subunit (EC 1.3.3.1)
  pyrD (SGO_1255): Dihydroorotate dehydrogenase, catalytic subunit (EC 1.3.3.1)
Operon pyrR
  Element: AATCCTTTAATTCTA... at -154 (score 48.8)
  pyrR (SGO_1102): Uracil phosphoribosyltransferase (EC 2.4.2.9) / Pyrimidine operon regulatory protein PyrR
Operon carA-carB
  Element: AATCCTTTAATTCTA... at -485 (score 48.8)
  carA (SGO_1103): Carbamoyl-phosphate synthase small chain (EC 6.3.5.5)
  carB (SGO_1104): Carbamoyl-phosphate synthase large chain (EC 6.3.5.5)
Operon pyrR-pyrP-pyrB
  Element: AATCCTTTAATTCTA... at -147 (score 52.9)
  pyrR (SGO_1107): Uracil phosphoribosyltransferase (EC 2.4.2.9) / Pyrimidine operon regulatory protein PyrR
  pyrP (SGO_1108): Xanthine/uracil permease
  pyrB (SGO_1109): Aspartate carbamoyltransferase (EC 2.1.3.2)
Operon SAG2058
  Element: ATGACTTTAAACATG... at -171 (score 29.1)
  SAG2058 (SGO_0990): Predicted pyrimidine transporter, MFS superfamily
